RHEA:81303: dihydroprecondylocarpine acetate (enamine form) = dehydrosecodine + acetate + H(+)

Left side:
- dihydroprecondylocarpine acetate (enamine form): CHEBI:230485; formula C23H29N2O4, charge 1; SMILES CCC1=C[NH+]2CCc3c([nH]c4ccccc34)[C@@](COC(C)=O)(C(=O)OC)[C@H]1CC2
Right side:
- dehydrosecodine [dehydrosecodine(1+)]: CHEBI:146237; formula C21H25N2O2, charge 1; SMILES C=C(C(=O)OC)c1[nH]c2ccccc2c1CC[NH+]1C=C(CC)C=CC1
- acetate: CHEBI:30089; formula C2H3O2, charge -1; SMILES CC(=O)[O-]
- H(+) [hydron]: CHEBI:15378; formula H, charge 1; SMILES [H+]
Reaction SMILES (left to right): [H][C@]12CC[NH+](C=C1CC)CC/C1=C(\NC3=C1C=CC=C3)[C@@]2(COC(C)=O)C(=O)OC>>C=C(C(=O)OC)C1=C(CC[NH+]2C=C(CC)C=CC2)C2=C(C=CC=C2)N1.CC(=O)[O-].[H+]
Status: approved, chemically balanced.
Cross-references: MetaCyc RXN-19973; KEGG R13376
Comment: This reaction can occur spontaneously

Literature: PMID:29724909, PMID:32066966, PMID:38319969
